Suloctidil
Homo sapiens, Comparative Toxicogenomics Database, MeSH D013468

Suloctidil results in increased expression of mRNA:
- ATF3, HMOX1, MT1M, MT2A (PMID 32661532)

Suloctidil results in decreased activity of protein:
- CYP1B1 (PMID 33814510)

Interactions in context:
- MTF1 protein affects the reaction [Suloctidil results in increased expression of MT1M mRNA] (PMID 32661532)
